MNXR174620: Mg2+-ATPase

Reaction: H(+) (MNXM1) [side 1] + ADP (MNXM40333) [side 1] + 1-(9Z-octadecenoyl)-sn-glycero-3-phospho-(1'-sn-glycerol) (MNXM739930) [side 2] + phosphate (MNXM9) [side 1] = ATP (MNXM3) [side 1] + 1-(9Z-octadecenoyl)-sn-glycero-3-phospho-(1'-sn-glycerol) (MNXM739930) [side 1] + H2O (WATER) [side 1]
Mass and charge balanced. Transport between compartments.
EC numbers: 3.6.3.1 (Transferred entry: 7.6.2.1)

The same reaction in each source database:
- ModelSEED rxn18293 (Mg2+-ATPase; 3.6.3.1-RXN.ce.metaexp.CPD-8365_CPD-8365; ATP phosphohydrolase (phospholipid-flipping); aminophospholipid-transporting ATPase; flippase; phospholipid-translocating ATPase): H2O [inside] + ATP [inside] + 1-(9Z-octadecenoyl)-sn-glycero-3-phospho-(1'-sn-glycerol) [inside] = ADP [inside] + Phosphate [inside] + H+ [inside] + 1-(9Z-octadecenoyl)-sn-glycero-3-phospho-(1'-sn-glycerol) [outside]
